Coronavirus disease 2019 and pityriasis rosea: A review of the immunological connection
Coronavirus disease 2019 and pityriasis rosea: A review of the immunological connection. Francesco Borgia, et al. J Dermatol. 2022 Jun 8 ;49(10):948-956. PMC9347431, F5

The main immunological mechanisms probably involved in the pathogenesis of PR following SARS‐CoV‐2 infection are described: a direct pathway ending with the production of pro‐inflammatory cytokines and an indirect pathway involving IFN‐inducible genes. The yellow helical structure represents viral RNA. The green structure is a mitochondrion. CXCR3, C‐X‐C motif chemokine receptor 3; CXCL10, C‐X‐C motif chemokine ligand; HHV, human herpesviruses; IL, interleukin; IFN, interferon; IRF, IFN‐regulatory factor; JAK, Janus kinase; MAVS, mitochondrial antiviral‐signaling protein; MCP‐1, monocyte chemoattractant protein 1; NF‐κB R.E., nuclear factor‐κB responsive element; NK, natural killer; “P”, phosphorylation; STAT, signal transducer and activator of transcription; TNF, tumor necrosis factor.

Possible Homo sapiens genes, matched automatically to the figure's text: IRF3, STAT1, JAK1, TYK2, STAT2, MAVS, CXCR3, CXCL10
